Organism: Homo sapiens
Source: SignaLink pathway

Members (105):
- AKT1, ANAPC2, ANKRD6, APC2, ARRB1, AXIN1, AXIN2, BCL9, BMPR1B, BTRC, CAPRIN2, CBY1, CDC73, CDK14, CREB1, CRIPTO, CSNK1A1, CSNK1A1L, CSNK1D, CSNK1E, CSNK1G1, CSNK2A1, CTNNB1, DAAM1, DAB2, DIXDC1, DKK1, DVL1, DVL2, DVL3, FBXW11, FRAT1, FRZB, FZD1, FZD3, FZD4, FZD5, FZD7, FZD8, FZD9, GATA3, GPC3, GRK2, GSK3B, HNF1A, INVS, JUN, KREMEN1, KREMEN2, LEF1
- LRP5, LRP6, LRRFIP2, LRRK2, MACF1, MAP3K7, MAPK8, MARK1, MED12, MKNK1, MYC, NDP, NKD1, NLK, NOTCH1, PI4K2B, PIP5K1A, PITX2, PKN1, PPP2CA, PRKACA, RAC1, RANBP3, RHEB, RHOA, ROCK1, ROR2, RPS6KA1, RPS6KB1, RYK, SFRP1, SFRP2, SMAD2, SMAD3, SMURF1, SMURF2, STAT2, STK11, TCF3, TCF4, TLE1, TSC1, TSC2, WIF1, WNT1, WNT10B, WNT16, WNT2, WNT3A, WNT4
- WNT5A, WNT7A, WNT8A, YWHAB, YWHAZ

Category: WNT